Curated lipid reactions of one Rattus norvegicus enzyme (SwissLipids):

- Ganglioside GD2 (d18:1) + UDP-alpha-D-galactose => UDP + H+ + Ganglioside GD1b (d18:1) [RHEA:47569]
- UDP-alpha-D-galactose + Ganglioside GM2 (d18:1) => UDP + H+ + Ganglioside GM1 (d18:1) [RHEA:16774]
- Ganglioside GA2 (d18:1) + UDP-alpha-D-galactose => Ganglioside GA1 (d18:1) + H+ + UDP [RHEA:41961]

Together, these records describe B3galt4 (Beta-1,3-galactosyltransferase 4, O88178, 1), Rattus norvegicus.